Caption: Possible pathway that reduces the supply of citrate by BA. SBA (60 min), BA (90 min), SA (30 min). The procedures used to produce heat maps and statistical analyses were described in A.
Paper: Changes in Metabolic Profiles of Human Oral Cells by Benzylidene Ascorbates and Eugenol. Hiroshi Sakagami, et al. Medicines (Basel). 2018 Dec;5(4):116. PMC6313480, F6
Pathway figure: Possible pathway that reduces the supply of citrate by BA
